ST4C, sulfotransferase 4C (Arabidopsis thaliana)

Lipid-related gene in the LIPID MAPS Proteome Database (LMP010097). Gene ID 837903. UniProt Q9FX55.

Synonyms: ARABIDOPSIS THALIANA SULFOTRANSFERASE 4C; ATST4C; ST4C; sulfotransferase 4C; T6J4.24; T6J4_24
Alternate names: sulfotransferase 4C
EC Number: 2.8.2.-
Summary: Encodes a sulfotransferase. Unlike the related ST4A protein (At2g14920), in vitro experiements show that this enzyme does not act brassinosteroids. ST4C is expressed in the roots and transcript levels rise in response to cytokinin treatment.
Function: Sulfotransferase that utilizes 3'-phospho-5'-adenylyl sulfate (PAPS) as sulfonate donor. No activity with brassinosteroids. {ECO:0000269 PubMed:17039368}.
Induction: Up-regulated by trans-zeatin. {ECO:0000269 PubMed:17039368}.
Similarity: Belongs to the sulfotransferase 1 family. {ECO:0000305}.
Subcellular Location: Cytoplasm {ECO:0000250}.
Tissue Specificity: Expressed in roots and leaves. {ECO:0000269 PubMed:17039368}.
BioCyc pathways: brassinosteroids inactivation
Reactome pathways: Biological oxidations; Cytosolic sulfonation of small molecules; Phase II conjugation
GO function: sulfotransferase activity (IEA)
GO process: response to cytokinin (IEP)
GO component: cytoplasm (IEA)
Domains: P-loop containing nucleoside triphosphate hydrolase; Sulfotransferase domain